Pathway figure: Results of the integrated analysis in network toxicology and network pharmacology
Paper: Alpha-lipoic acid ameliorates nab-paclitaxel-induced peripheral neuropathy by inhibiting IL-17 signaling pathway. Hong Sun, et al. Front Immunol. 2025 Nov 28;16(NA). PMC12698376, F4
Text mining of the figure suggests these Homo sapiens genes: ABCB1, BCL2L1, TNF, MMP13, CYP3A4, BCL2, MMP2, PSEN1, CYBB, EDNRA, MAPK14, CD4, TRAF3, TAB2, NEB, CCL2, CCL20, IL17RC, TRAF4, USP25, MT-CO2, LCN2, S100A7

Caption: Results of the integrated analysis in network toxicology and network pharmacology. (A) Venn diagram; (B) PPI network; (C) KEGG analysis; (D) IL-17 signaling pathway (Pathway information generated by KEGG)
